MNXR154142: 8-methyl-3-oxo-decanoyl-ACP NADP oxidoreductase

Reaction: 8-methyl-3-hydroxy-decanoyl-ACP + NADP(+) = 8-methyl-3-oxo-decanoyl-ACP + NADPH
Not balanced or not checked.
Compounds:
- 8-methyl-3-hydroxy-decanoyl-ACP (MNXM1092016; biggM:8m3hdACP)
- NADP(+) (MNXM5; chebi:58349), C21H25N7O17P3, charge -3, SMILES NC(=O)C1=CC=C[N+]([C@@H]2O[C@H](COP(=O)([O-])OP(=O)([O-])OC[C@H]3O[C@@H](N4C=NC5=C4N=CN=C5N)[C@H](OP(=O)([O-])[O-])[C@@H]3O)[C@@H](O)[C@H]2O)=C1
- 8-methyl-3-oxo-decanoyl-ACP (MNXM1092018; biggM:8m3odACP)
- NADPH (MNXM738702; chebi:57783), C21H26N7O17P3, charge -4, SMILES NC(=O)C1=CN([C@@H]2O[C@H](COP(=O)([O-])OP(=O)([O-])OC[C@H]3O[C@@H](N4C=NC5=C4N=CN=C5N)[C@H](OP(=O)([O-])[O-])[C@@H]3O)[C@@H](O)[C@H]2O)C=CC1

The same reaction in each source database:
- BiGG 8M3OAO (8-methyl-3-oxo-decanoyl-ACP NADP oxidoreductase): Nicotinamide adenine dinucleotide phosphate + 8-methyl-3-hydroxy-decanoyl-ACP = H+ + Nicotinamide adenine dinucleotide phosphate - reduced + 8-methyl-3-oxo-decanoyl-ACP
